Organism: Plasmodium falciparum 3D7
Source: Malaria Parasite Metabolic Pathways (MPMP)

Roles in the map and the genes that fill them:
- PF3D7_0219400: ribosome associated membrane protein RAMP4, putative
- PF3D7_1135000: PQ-loop repeat-containing protein
- PF3D7_0922900: 3-oxoacyl-[acyl-carrier-protein] reductase
- PF3D7_1440700
- PF3D7_0217300: AP2S
- PF3D7_1250500: AP-3 complex subunit sigma, putative
- PF3D7_0517800: apicortin
- PF3D7_1026900: biotin-protein ligase 1
- PF3D7_1444200: EF-hand calcium-binding domain-containing protein, putative
- PF3D7_1252200: chitinase
- PF3D7_0933800: tubulin delta chain, putative
- PF3D7_0919600: dolichyl-diphosphooligosaccharide--protein glycosyltransferase subunit wbp1, putative
- PF3D7_1357300: dynein light chain, putative
- PF3D7_0906400
- PF3D7_1420800: dynein light chain, putative
- PF3D7_0307300: microtubule-associated protein RP/EB family, putative
- PF3D7_0402800
- PF3D7_0712800: erythrocyte membrane protein 1, PfEMP1
- PF3D7_0421100: erythrocyte membrane protein 1, PfEMP1
- PF3D7_0300100: erythrocyte membrane protein 1, PfEMP1
- PF3D7_0223500: erythrocyte membrane protein 1, PfEMP1
- PF3D7_1455600: ferlin, putative
- PF3D7_0813800: GDP-mannose 4,6-dehydratase
- PF3D7_1212000: glutathione peroxidase-like thioredoxin peroxidase
- PF3D7_1211100: HSP20-like chaperone
- PF3D7_0304000
- PF3D7_0602800: jmjc domain-containing protein 2, putative
- PF3D7_0903800: LCCL domain-containing protein
- PF3D7_1452100: leucine-rich repeat protein
- PF3D7_1347800: centrosomal protein CEP72, putative
- PF3D7_0815900: dihydrolipoyl dehydrogenase, apicoplast
- PF3D7_1312000: malonyl CoA-acyl carrier protein transacylase precursor
- PF3D7_0206900: merozoite surface protein 5
- PF3D7_1127300: tRNA (guanine-N(7)-)-methyltransferase, putative
- PF3D7_1474100: ribosomal protein L20, mitochondrial, putative
- PF3D7_0607100: MYND finger protein, putative
- PF3D7_0605600: nucleoside diphosphate kinase, putative
- PF3D7_0320400
- PF3D7_1412000
- PF3D7_0819400: perforin-like protein 4
- PF3D7_0700800: Pfmc-2TM Maurer's cleft two transmembrane protein
- PF3D7_1100800: Pfmc-2TM Maurer's cleft two transmembrane protein
- PF3D7_0222100
- PF3D7_0713100: Pfmc-2TM Maurer's cleft two transmembrane protein
- PF3D7_0101300
- PF3D7_0701600: Pfmc-2TM Maurer's cleft two transmembrane protein
- PF3D7_0629300: phospholipase, putative phosphatidylcholine-sterol acyltransferase, putative
- PF3D7_0425100: Plasmodium exported protein (hyp6), unknown function
- PF3D7_0201500: Plasmodium exported protein (hyp9), unknown function
- PF3D7_1479200: Plasmodium exported protein (PHISTa), unknown function
- PF3D7_1301500: Plasmodium exported protein (PHISTa), unknown function
- PF3D7_1253100: Plasmodium exported protein (PHISTa), unknown function
- PF3D7_1476300: Plasmodium exported protein (PHISTb), unknown function
- PF3D7_0424800: Plasmodium exported protein (PHISTb), unknown function
- PF3D7_0831000: Plasmodium exported protein (PHISTb), unknown function gametocyte exported protein 9
- PF3D7_0102300
- PF3D7_1302300: Plasmodium exported protein, unknown function
- PF3D7_1478300
- PF3D7_1478400
- PF3D7_1352900
- PF3D7_0812900: conserved plasmodium protein, unknown function
- PF3D7_1446400: pyruvate dehydrogenase E1 component subunit beta
- PF3D7_0414300
- PF3D7_1435100: ribonuclease H2 subunit B, putative
- PF3D7_1240700
- PF3D7_1219200
- PF3D7_1150100
- PF3D7_1400500: rifin PIR protein
- PF3D7_1254800: rifin
- PF3D7_0631800: rifin
- PF3D7_0324500: rifin
- PF3D7_0800500: PIR protein rifin
- PF3D7_1400800
- PF3D7_1150000: PIR protein rifin
- PF3D7_0212600
- PF3D7_1206000: shewanella-like protein phosphatase 2
- PF3D7_1335900: sporozoite surface protein 2 thrombospondin-related anonymous protein
- PF3D7_0812300: sporozoite surface protein 3, putative
- PF3D7_1100700
- PF3D7_0700700
- PF3D7_0832600: stevor PIR protein
- PF3D7_1254300: PIR protein stevor
- PF3D7_0832400: PIR protein stevor
- PF3D7_1372800: stevor PIR protein
- PF3D7_0300900
- PF3D7_0510300: stripes inner membrane complex protein, putative
- PF3D7_0507500: subtilisin-like protease 1
- PF3D7_0507200: subtilisin-like protease 3
- PF3D7_1419200: thioredoxin-like protein, putative
- PF3D7_1469000
- PF3D7_0209600
- PF3D7_0104700: apicomplexan amino acid transporter apiat9, putative
- PF3D7_0318800: triosephosphate isomerase, putative
- PF3D7_1369800
- PF3D7_0529600
- PF3D7_1341000
- PF3D7_0403000
- PF3D7_1370100
- PF3D7_0312700
- PF3D7_1355400
- PF3D7_0702800
- PF3D7_0318700: conserved plasmodium protein, unknown function
- PF3D7_1314800: ubiquitin-like protein, putative
- PF3D7_0112400
- PF3D7_0725700
- PF3D7_0829700
- PF3D7_1139400
- PF3D7_1121400: WD repeat-containing protein, putative
- PF3D7_1008600: zinc finger (ccch type) protein, putative
- PF3D7_0818100: zinc finger protein, putative
- PF3D7_1022300: ZIP domain-containing protein, putative, ZIPCO

The pathway described above is: Chloramphenicol - effect of drug on gene transcription

Category: Drug > Mode of action
